succinate fermentation to butanoate

Organisms with evidence: Clostridium kluyveri
Source: MetaCyc
The source copy stores no step order; order and directions below are inferred from shared metabolites.

Identifier: PWY-5677
Synonyms: succinate fermentation to butyrate; succinic acid fermentation to butanoic acid
Pathway class: Fermentation to Butanoate
Expected taxonomic range: Bacillota
References: PMID 13687513, 8444151, 8550525, 8328804

Summary:
The gram-positive anaerobic bacterium Clostridium kluyveri can ferment succinate to butanoate [Bornstein48, Kenealy85]. It can also utilize crotonate, vinylacetate, and 4-hydroxybutanoate [Kenealy85].

A pathway has been proposed in which succinate is first activated to succinyl-CoA and then reduced by a two-step reaction to give 4-hydroxybutanoate, which is then further metabolized to crotonyl-CoA [Kenealy85].The first three enzymes of the propsed pathway,succinyl-CoA:CoA transferase, succinate semialdehyde dehydrogenase and 4-hydroxybutyrate dehydrogenase (NAD) were subsequently described [PMID 8444151]. A study utilizing 13C-nuclear magnetic resonance as well as enzymatic investigations on the dehydrogenases involved confirmed the proposed pathway [PMID 8328804]. Another enzyme of the pathway, 4-hydroxybutyryl-CoA dehydratase, a dual function enzyme that catalyzes the dehydration and isomerization of 4-hydroxybutanoyl-CoA to crotonyl-CoA, has been previously described [PMID 13687513] and much more recently purified and characterized [Scherf94].

A chromosomal region that contains several of the genes of this pathway has been cloned from Clostridium kluyveri and analyzed. Several of the genes have been expressed in Escherichia coli [PMID 8550525].

A very similar pathway occurs in the related organism Clostridium aminobutyricum. That organism degrades 4-aminobutanoate by converting it to succinate semialdehyde, which is then processed in the same route as described in this pathway (see 4-aminobutyrate degradation V).

Reactions in order:
1. succinate + acetyl-CoA <=> succinyl-CoA + acetate (EC 2.8.3.18; RXN-8807)
   enzyme: acetyl:succinate CoA-transferase, gene not recorded
   enzyme: succinyl-CoA:acetate CoA-transferase [Fasciola hepatica], encoded by ASCT (C6EUD4); located in mitochondrion
   enzyme: succinyl-CoA:CoA transferase [Clostridium kluyveri], encoded by cat1 (CKL_3016)
   enzyme: succinyl-CoA:acetate CoA-transferase [Acetobacter aceti], encoded by aarC (B3EY95)
   enzyme: acetyl:succinate CoA-transferase [Trypanosoma brucei], encoded by ASCT; located in mitochondrial lumen
2. succinyl-CoA + NADPH + H+ <=> succinate semialdehyde + NADP+ + coenzyme A (EC 1.2.1.76; RXN-8891)
   enzyme: succinyl-CoA reductase [Metallosphaera sedula], encoded by Msed_0709
   enzyme: succinate semialdehyde dehydrogenase [Clostridium kluyveri], encoded by sucD (CKL_3015)
   enzyme: succinyl-CoA reductase [Pyrobaculum neutrophilum], encoded by scr (B1YBY5)
3. succinate semialdehyde + NADH + H+ => 4-hydroxybutanoate + NAD+ (EC 1.1.1.61; 4-HYDROXYBUTYRATE-DEHYDROGENASE-RXN)
   enzyme: 4-hydroxybutyrate dehydrogenase [Clostridium kluyveri], encoded by 4hbD (CKL_3014); cofactors: Cu2+, Fe3+; inhibited by oxygen
   enzyme: 4-hydroxybutyrate dehydrogenase [Clostridium aminobutyricum], encoded by abfH (Q9RM85)
   enzyme: succinate semialdehyde reductase [Escherichia coli], encoded by yihU (b3882); located in cytosol
4. acetyl-CoA + 4-hydroxybutanoate => acetate + 4-hydroxybutanoyl-CoA (EC 2.8.3.M6; RXN-8889)
   enzyme: 4-hydroxybutyrate CoA-transferase [Clostridium aminobutyricum], encoded by abfT (Q9RM86)
   enzyme: 4-hydroxybutyrate coenzyme A transferase [Clostridium kluyveri], encoded by cat2 (CKL_3018)
5. 4-hydroxybutanoyl-CoA => crotonyl-CoA + H2O (EC 4.2.1.120; RXN-8890)
   enzyme: 4-hydroxybutanoyl-CoA dehydratase [Nitrosopumilus maritimus], encoded by Nmar_0207 (A9A1Y2)
   enzyme: 4-hydroxybutyryl-CoA dehydratase [Metallosphaera sedula], encoded by hbd (A4YGC7); cofactors: a [4Fe-4S] iron-sulfur cluster, FAD
   enzyme: 4-hydroxybutyryl-CoA dehydratase [Clostridium aminobutyricum], encoded by abfD (P55792); cofactors: a [4Fe-4S] iron-sulfur cluster, FAD
   enzyme: 4-hydroxybutyryl-CoA dehydratase, gene not recorded (protein 4-hydroxybutyryl-CoA dehydratase subunit); cofactors: FAD, an iron-sulfur cluster
6. crotonyl-CoA + 2 NADH + 2 oxidized ferredoxin [iron-sulfur] cluster => butanoyl-CoA + 2 NAD+ + 2 reduced ferredoxin [iron-sulfur] cluster (EC 1.3.1.109; RXN-16834)
   enzyme: butanoyl-CoA dehydrogenase (NAD+, ferredoxin), gene not recorded
7. butanoate + acetyl-CoA <=> butanoyl-CoA + acetate (EC 2.8.3.1, 2.8.3.8; R11-RXN)
   enzyme: acetate CoA-transferase [Clostridium kluyveri], encoded by cat3 (A5N390)
   enzyme: acetate CoA-transferase, gene not recorded

Genes (15): ASCT, cat1, aarC, Msed_0709, sucD, scr, 4hbD, abfH, yihU, abfT, cat2, Nmar_0207, hbd, abfD, cat3
